Robo3 (roundabout guidance receptor 3)
Mus musculus, PhosphoSitePlus regulatory sites

Protein type: Membrane protein, integral
UniProt: Q9Z2I4

Modified sites with a known effect (1):
- Y1019 phosphorylation: ASGEGPVySTIDPVG | process: cell motility, induced | note: mediating Robo3 attraction | PMID 25433640
